MNXR108813: R04328

Reaction: Methostenol + 3 H(+) + 3 O2 + 3 NADPH = CO2 + 3 NADP(+) + lathosterol + 4 H2O
Mass and charge balanced.
Compounds:
- Methostenol (MNXM114318; chebi:6836), C28H48O, charge 0, SMILES CC(C)CCCC(C)C1CCC2C3=CCC4[C@H](C)[C@@H](O)CC[C@]4(C)C3CC[C@@]21C
- H(+) (MNXM1; mnx:PROTON), H, charge 1, SMILES [H+]
- O2 (MNXM735438; chebi:15379), O2, charge 0, SMILES O=O
- NADPH (MNXM738702; chebi:57783), C21H26N7O17P3, charge -4, SMILES NC(=O)C1=CN([C@@H]2O[C@H](COP(=O)([O-])OP(=O)([O-])OC[C@H]3O[C@@H](N4C=NC5=C4N=CN=C5N)[C@H](OP(=O)([O-])[O-])[C@@H]3O)[C@@H](O)[C@H]2O)C=CC1
- CO2 (MNXM13; chebi:16526), CO2, charge 0, SMILES O=C=O
- NADP(+) (MNXM5; chebi:58349), C21H25N7O17P3, charge -3, SMILES NC(=O)C1=CC=C[N+]([C@@H]2O[C@H](COP(=O)([O-])OP(=O)([O-])OC[C@H]3O[C@@H](N4C=NC5=C4N=CN=C5N)[C@H](OP(=O)([O-])[O-])[C@@H]3O)[C@@H](O)[C@H]2O)=C1
- lathosterol (MNXM810; chebi:17168), C27H46O, charge 0, SMILES CC(C)CCC[C@@H](C)[C@H]1CC[C@H]2C3=CC[C@H]4C[C@@H](O)CC[C@]4(C)[C@H]3CC[C@]12C
- H2O (WATER; mnx:WATER), H2O, charge 0, SMILES [H]O[H]
EC numbers: 1.1.1.170 (3beta-hydroxysteroid-4alpha-carboxylate 3-dehydrogenase (decarboxylating)); 1.1.1.270 (3beta-hydroxysteroid 3-dehydrogenase); 1.14.13.72 (Transferred entry: 1.14.18.9); 1.14.18.9 (4alpha-methylsterol monooxygenase)

The same reaction in each source database:
- KEGG R04328: Lathosterol + CO2 + 4 H2O + 3 NADP+ <=> Methostenol + 3 Oxygen + 3 NADPH + 3 H+
- ModelSEED rxn06655 (R04328): 4 H2O + 3 NADP + CO2 + Lathosterol = 3 NADPH + 3 O2 + 3 H+ + Methostenol
